Wnt signaling pathways
The physiological role of Wnt pathway in normal development and cancer. Xiang Li, et al. Exp Biol Med (Maywood). 2020 Mar;245(5):411-426. PMC7082880, F2

Wnt signaling pathways. (a) In the absence of Wnt molecules, the canonical Wnt/β-catenin pathway is inactivated due to the existence of the β-catenin destruction complex, which is made of scaffold protein APC, Axin, Hippo pathway proteins YAP–TAZ, and kinases CK1a, GSK3a/b. The destruction complex mediates β-catenin phosphorylation for its following proteasome degradation. The canonical Wnt pathway can be negatively regulated by extracellular Wnt-binding protein like sFRPs, or by proteins like Dkk1 that downregulate membrane co-receptors (LRP5/6) of the canonical pathway. (b) In the presence of canonical Wnt molecules, Wnt binding to Fzd receptors promotes dimerization of the Fzd receptor to its co-receptor LRP5/6. Then, LRP5/6 recruits components of the β-catenin destruction complex to its cellular carboxy-terminal tails, which dissociates the destruction complex and leads to β-catenin stabilization and accumulation in cells to allow β-catenin nuclear translocation for its mediated downstream transcriptional responses. Also, the dissociation of the destruction complex prevents GSK3a/b’s substrates phosphorylation and degradation, which is called Wnt–STOP mechanism. (c) In the presence of non-canonical Wnt molecules, Wnt binding to Fzd receptors promotes dimerization of the Fzd receptor to variable types of co-receptors for recruitment of the adaptor protein DVL. The recruitment of DVL triggers multiple β-catenin independent non-canonical downstream events to mediate cellular actin remodeling processes, variable types of transcriptional responses, or canonical Wnt pathway downregulations. (d) For multiple types of cancers, a novel Wnt5a-mediated non-canonical pathway is found to mediate the EMT. In this pathway, Wnt5A binding to Frizzled-2 receptors activates Src family kinases Fyn by promoting its phosphorylation. Then, Fyn activates the STAT3 to trigger STAT3-mediated EMT processes. This non-canonical pathway is negatively regulated by Abl interactor 1 (ABI1). ABI1 can directly interact with either Fyn or STAT3, although roles of these interactions in regulating the Wnt5a–STAT3 pathway remain unknown. (A color version of this figure is available in the online journal.) Source: Figure modified from Wang et al. and Murillo-Garzon and Kypta.DVL: Dishevelled; EMT: epithelial–mesenchymal-transition; JNK: JUN-N-terminal kinase; LATS1: larger tumor suppressor 1; LATS2: larger tumor suppressor 2; LGR: leucine-rich repeat-containing G-protein coupled receptor; LRP: lipoprotein receptor related protein; RNF43: ring finger protein 43; ROCK: Rho-associated kinase; sFRP: secreted frizzled related protein; ZNRF3: zinc and ring finger 3.

Automatic matches of the figure's words to Homo sapiens gene names (unchecked): GSK3B, RNF43, APC, CTNNB1, TEF, RYK, PTK7, MUSK, FYN, RHO, ABI1, STAT3, ATF2, LATS1, JUN, LATS2, CDC42
